Increase, Incomplete ecdysis leads to Decrease,  hatching of egg
Key event relationship 2751, AOP-Wiki
Upstream event: Increase, Incomplete ecdysis
Downstream event: Decrease,  hatching of egg

Part of:
- Doda decarboxylase leading to mortality (AOP 466)